SLC1A3
Type: protein
Organism: Homo sapiens
Identifier: P43003
Protein name: Excitatory amino acid transporter 1

Curated causal relations that act on it:
1. SGK1 (Serine/threonine-protein kinase Sgk1) up-regulates the activity of SLC1A3 by phosphorylation at Thr482 (LDRLRTTtNVLGDSL).
  Evidence (PMID 12911626; in vitro): Site‐directed mutagenesis of the SGK1 phosphorylation sites in the Nedd4‐2 protein (S382A,S468ANedd4‐2) and in the EAAT1 protein (T482AEAAT1, T482DEAAT1) significantly blunts the effect of S422DSGK1. Introduction of a negative charge at the SGK phosphorylation site in the EAAT1 protein leads to a strong stimulation of the carrier, whereas replacement with alanine markedly decreases the EAAT1‐mediated current. These observations suggest that SGK1 exerts its effect not only by phosphorylation of Nedd4‐2 but also by phosphorylation of EAAT1.
2. CAV1 (Caveolin-1) down-regulates the activity of SLC1A3 by binding.
  Evidence (PMID 26690923; Homo sapiens, neuron): EAAT3 has previously been shown to form complexes with caveolin-1, a major component of caveolae, which participate in the regulation of transport proteins. The present study explored the impact of caveolin-1 on electrogenic transport by excitatory amino acid transporter isoforms EAAT1-4. caveolin-1 is a powerful negative regulator of the excitatory glutamate transporters EAAT1, EAAT2, EAAT3, and EAAT4. Caveolin-1 has been shown to form complexes with the excitatory amino acid transporter EAAT3 (EAAC1) (Gonzalez et al. 2007) and may thus modify the EAAT isoforms by direct interaction with the carriers.
3. 2-Amino-5,6,7,8-tetrahydro-4-(4-methoxyphenyl)-7-(naphthalen-1-YL)-5-oxo-4H-chromene-3-carbonitrile (chemical) down-regulates the activity of SLC1A3 by chemical inhibition.
  Evidence (PMID 19161278; Homo sapiens): The most potent analogue in the series, 1o, displayed high nanomolar inhibitory activity (IC50) 0.66μM) at EAAT1, with more than 400-foldselectivity compared to EAAT2 and EAAT3.